Kinetic measurements of one enzymatic reaction
Escherichia coli: tryptophan---tRNA ligase (EC 6.1.1.2), trpS (P00954). Source: Escherichia coli tryptophanyl-tRNA synthetase mutants selected for tryptophan auxotrophy implicate the dimer interface in optimizing amino acid binding (PMID 8555191).
  - forward direction; rate law Michaelis-Menten; recombinant; pH 7, 37 °C; Km(L-Tryptophan) 1.82e-05 ± 3e-06 M, kcat 111 ± 7 s^-1, concentration(L-Tryptophan) 0 to 0.002 M, concentration(ATP) 0.002 M, concentration(unknown compound) 2e-08 to 2e-07 M
  - forward direction; rate law Michaelis-Menten; recombinant; pH 7, 37 °C; kcat 111 ± 8 s^-1, Km(ATP) 0.000132 ± 9e-06 M, concentration(L-Tryptophan) 0.002 M, concentration(ATP) 0 to 0.002 M, concentration(unknown compound) 2e-08 to 2e-07 M
  - forward direction; concentration(Enzyme) 2e-08 to 2e-07 M, Km(ATP) 0.000298 ± 8.4e-05 M, kcat 1.8 ± 0.3 s^-1, concentration(ATP) 0 to 0.002 M, concentration(L-Tryptophan) 0.002 M
  - forward direction; Km(L-Tryptophan) 2.3e-05 ± 6e-06 M, concentration(Enzyme) 2e-08 to 2e-07 M, kcat 1.7 ± 0.26 s^-1, concentration(L-Tryptophan) 0 to 0.002 M, concentration(ATP) 0.002 M
  - forward direction; kcat 75 ± 1 s^-1, Km(L-Tryptophan) 4.6e-05 ± 1.9e-06 M, concentration(L-Tryptophan) 0 to 0.002 M, concentration(Enzyme) 2e-08 to 2e-07 M, concentration(ATP) 0.002 M
  - forward direction; concentration(L-Tryptophan) 0.002 M, Km(ATP) 0.000194 ± 2.3e-05 M, concentration(ATP) 0 to 0.002 M, concentration(Enzyme) 2e-08 to 2e-07 M, kcat 78 ± 6 s^-1
  - forward direction; concentration(ATP) 0 to 0.002 M, Km(ATP) 7.3e-05 ± 1.5e-05 M, concentration(L-Tryptophan) 0.002 M, kcat 12 ± 2.5 s^-1, concentration(Enzyme) 2e-08 to 2e-07 M
  - forward direction; kcat 8.2 ± 1.4 s^-1, concentration(ATP) 0.002 M, concentration(L-Tryptophan) 0 to 0.002 M, concentration(Enzyme) 2e-08 to 2e-07 M, Km(L-Tryptophan) 6.4e-05 ± 1.1e-05 M
  - forward direction; concentration(L-Tryptophan) 0 to 0.002 M, kcat 11.8 ± 1.2 s^-1, concentration(ATP) 0.002 M, Km(L-Tryptophan) 0.000183 ± 1.8e-05 M, concentration(Enzyme) 2e-08 to 2e-07 M
  - forward direction; kcat 12 ± 2.2 s^-1, concentration(L-Tryptophan) 0.002 M, concentration(Enzyme) 2e-08 to 2e-07 M, Km(ATP) 0.000246 ± 7.3e-05 M, concentration(ATP) 0 to 0.002 M
  - forward direction; concentration(L-Tryptophan) 0.002 M, concentration(Enzyme) 2e-08 to 2e-07 M, kcat 23 ± 4 s^-1, Km(ATP) 0.000281 ± 7.1e-05 M, concentration(ATP) 0 to 0.002 M
  - forward direction; concentration(Enzyme) 2e-08 to 2e-07 M, concentration(L-Tryptophan) 0 to 0.002 M, concentration(ATP) 0.002 M, kcat 13 ± 0.8 s^-1, Km(L-Tryptophan) 0.0002 ± 1.8e-05 M
  - forward direction; Km(L-Tryptophan) 7.1e-05 ± 9e-06 M, concentration(L-Tryptophan) 0 to 0.002 M, concentration(ATP) 0.002 M, kcat 60 s^-1, concentration(Enzyme) 2e-08 to 2e-07 M
  - forward direction; concentration(L-Tryptophan) 0.002 M, Km(ATP) 8.3e-05 ± 8e-06 M, kcat 37 ± 2 s^-1, concentration(ATP) 0 to 0.002 M, concentration(Enzyme) 2e-08 to 2e-07 M
  - forward direction; concentration(Enzyme) 2e-08 to 2e-07 M, Km(ATP) 0.000333 ± 2e-05 M, kcat 40 ± 2 s^-1, concentration(ATP) 0 to 0.002 M, concentration(L-Tryptophan) 0.002 M
  - forward direction; kcat 40 ± 11 s^-1, concentration(ATP) 0.002 M, Km(L-Tryptophan) 4.3e-05 ± 3e-06 M, concentration(Enzyme) 2e-08 to 2e-07 M, concentration(L-Tryptophan) 0 to 0.002 M

Reaction: ATP + L-Tryptophan <-> Diphosphate + L-Tryptophanyl-AMP (SABIO-RK)